Organism: Homo sapiens
Source: DisGeNet, disease

Members (4):
1. CORO1A, HP, SLC11A1, TIRAP

Category: Tuberculosis